TEK: innate immunity interactions
Curated in InnateDB. Organism: Homo sapiens.

- IKBKG interacts with TEK (physical association). protein array, PMID 20098747
- Phosphorylation of TEK by PTPRB (dephosphorylation; PTPRB as enzyme, TEK as enzyme target). peptide array, PMID 12237455; phosphatase assay, PMID 19167335
- TEK interacts with SHC1 (physical association). coimmunoprecipitation, blood vessel endothelial cell, umbilical vein, PMID 14665640
- TNIP2 interacts with TEK (physical association). two hybrid, PMID 12609966; anti tag coimmunoprecipitation, ovary cell line, PMID 12609966; affinity chromatography technology, PMID 12609966